Inherited Disorders of GABA Metabolism and Advances in ALDH5A1 Mutation Identification
Inherited Disorders of GABA Metabolism and Advances in ALDH5A1 Mutation Identification. Phillip L. Pearl, et al. Dev Med Child Neurol. 2015 Jul;57(7):611-617. PMC4485983, F1

The metabolic pathway of gamma-aminobutyric acid (GABA) and potential targets for therapeutic trials in SSADH deficiency.GAD = glutamic acid decarboxylaseP5P = pyridoxal-5’-phosphateVGB = vigabatrinGABA-T = GABA-transaminaseSSADH = succinic semialdehyde dehydrogenaseGABABR = GABAB receptorGABAAR = GABAA receptormTOR = mammalian target of rapamycin
